Shikimate dehydrogenase (NADP(+)) (gene AROE, UniProt Q4L6U7, HMDBP12883); also called SDH

Organism: Staphylococcus haemolyticus JCSC1435
EC: 1.1.1.25
Specific function: Involved in the biosynthesis of the chorismate, which leads to the biosynthesis of aromatic amino acids. Catalyzes the reversible NADPH linked reduction of 3-dehydroshikimate (DHSA) to yield shikimate (SA).
Domains: Shikimate_DH (PF01488), Shikimate_dh_N (PF08501), SDH_C (PF18317)

Associated metabolites
D-Erythrose

Pathways
Biosynthesis of amino acids (map01230); Biosynthesis of secondary metabolites (map01110); chorismate biosynthesis; Phenylalanine, tyrosine and tryptophan biosynthesis (map00400)

Gene Ontology
Biological process: cellular amino acid biosynthetic process; aromatic amino acid family biosynthetic process; chorismate biosynthetic process; shikimate metabolic process
Molecular function: NADP binding; shikimate 3-dehydrogenase (NADP+) activity

References
PMID 16237012